Fatty-acid amide hydrolase 1  FAAH	 (Fatty-acid amide hydrolase 1, FAAH, UniProt O00519)

Organism: Homo sapiens
EC: 3.5.1.99

Function:
Degrades bioactive fatty acid amides like oleamide, the endogenous cannabinoid, anandamide and myristic amide to their corresponding acids, thereby serving to terminate the signaling functions of these molecules. Hydrolyzes polyunsaturated substrate anandamide preferentially as compared to monounsaturated substrates.

Reactions catalysed:
Anandamide => Arachidonic acid

Regulation:
Ibuprofen inhibits (-) Fatty-acid amide hydrolase 1  FAAH